3-Hydroxy-5-methyl-L-tyrosine (cpd31360) in ModelSEED biochemistry

formula C10H13NO4, charge 0, mass 211.0845; SMILES Cc1cc(C[C@H]([NH3+])C(=O)[O-])cc(O)c1O; InChIKey BIPUEBQLNUMSEB-ZETCQYMHSA-N

Synonyms: (2S)-2-ammonio-3-(3,4-dihydroxy-5-methylphenyl)propanoate; (2S)-2-azaniumyl-3-(3,4-dihydroxy-5-methylphenyl)propanoate; 5-hydroxy-3-methyl-L-tyrosine

KEGG C20801; MetaCyc CPD-16512; ChEBI 78241

Formed in:
- H2O2 + 3-Methyl-L-tyrosine => H2O + 3-Hydroxy-5-methyl-L-tyrosine (rxn40455, EC 1.11.2.5)
Consumed in:
- S-Adenosyl-L-methionine + 3-Hydroxy-5-methyl-L-tyrosine <=> S-Adenosyl-homocysteine + H+ + 3-hydroxy-5-methyl-O-methyltyrosine (rxn43640, EC 2.1.1.M6)